MNXR137124: ala-L-Thr-L transport via proton symport

Reaction: PMF (MNXM01) [side 1] + Ala L Thr L (MNXM8264) [side 1] = PMF (MNXM01) [side 2] + Ala L Thr L (MNXM8264) [side 2]
Mass and charge balanced. Transport between compartments.
Compounds:
- PMF (MNXM01; mnx:PMF), H, charge 1, SMILES [H+]
- Ala L Thr L (MNXM8264; biggM:ala_L_Thr__L)

The same reaction in each source database:
- ModelSEED rxn12616 (ala-L-Thr-L transport via proton symport): H+ [outside] + ala-L-Thr-L [outside] = H+ [inside] + ala-L-Thr-L [inside]
